Noncanonical nuclear factor kappa B (NFKB) signaling
Do Multiple Nuclear Factor Kappa B Activation Mechanisms Explain Its Varied Effects in the Heart?. Rajesh Kumar, et al. Ochsner J. 2013 Spring;13(1):157-165. PMC3603179, F2

Noncanonical nuclear factor kappa B (NF-κB) signaling. In the noncanonical pathway, NIK has an important role in the phosphorylation and activation of IκB kinase α (IKK-α). IKK-α phosphorylates p100 that exists in an inactive complex with RelB. Phosphorylated p100 is partially cleaved to generate the active form p52. The p52/RelB heterodimer enters the nucleus and regulates the expression of several genes distinct from those activated by the canonical pathway. IKK, inhibitory kappa B kinase; NIK, nuclear factor kappa B–inducing kinase.

Automatic matches of the figure's words to Homo sapiens gene names (unchecked): CHUK, RELB, IKBKB, IKBKG
